pls3 (ZFIN:ZDB-GENE-040718-10)
Organism: Danio rerio
Type: Gene Ontology causal activity model

Annotated activities:
- pls3 acts causally upstream of or within embryonic cranial skeleton morphogenesis [mutant phenotype: PMID 24088043]
- pls3 acts causally upstream of or within motor neuron axon guidance [mutant phenotype: PMID 22496553]
- pls3 acts causally upstream of or within bone mineralization [mutant phenotype: PMID 24088043]